Curated chemical-gene interactions, Comparative Toxicogenomics Database
Organism: Homo sapiens

The compound results in increased expression of mRNA:
- AR, NR3C1, NR3C2, PGR (PMID 29248852)
- CDKN1A, CYP1A1, PPM1D (PMID 22409540)

The compound analog results in increased expression of mRNA:
- CDKN1A, CYP1A1 (PMID 22409540)

The compound results in increased phosphorylation of protein:
- CHEK1, H2AX (PMID 22409540)

The compound analog results in increased phosphorylation of protein:
- CHEK1 (PMID 22409540)

The compound results in increased activity of protein:
- ESR1 (PMID 26022396)

The compound results in increased expression of protein:
- PPM1D (PMID 22409540)

Interactions in context:
- the compound inhibits the reaction [Dihydrotestosterone results in increased activity of AR protein] (PMID 26022396)
- the compound inhibits the reaction [Dihydrotestosterone results in increased expression of AR mRNA] (PMID 29248852)
- CHEK1 mutant form promotes the reaction [the compound results in increased phosphorylation of H2AX protein] (PMID 22409540)
- CHEK1 results in decreased susceptibility to the compound (PMID 22409540)
- Wortmannin promotes the reaction [the compound results in increased phosphorylation of H2AX protein] (PMID 22409540)
- the compound inhibits the reaction [Hydrocortisone results in increased expression of NR3C1 mRNA] (PMID 29248852)
- the compound inhibits the reaction [Aldosterone results in increased expression of NR3C2 mRNA] (PMID 29248852)
- the compound inhibits the reaction [16 alpha-ethyl-21-hydroxy-19-nor-4-pregnene-3,20-dione results in increased activity of PGR protein] (PMID 26022396)
- the compound inhibits the reaction [Progesterone results in increased expression of PGR mRNA] (PMID 29248852)
- Wortmannin inhibits the reaction [the compound results in increased expression of PPM1D protein] (PMID 22409540)

Effects on cell and tissue processes:
- the compound results in increased negative regulation of DNA-binding transcription factor activity, in Osteoblasts, Cell Line, Tumor (PMID 26022396)
- [the compound results in increased negative regulation of DNA-binding transcription factor activity] which results in decreased susceptibility to Dihydrotestosterone, in Osteoblasts, Cell Line, Tumor (PMID 26022396)
- the compound results in increased positive regulation of DNA-binding transcription factor activity, in Osteoblasts, Cell Line, Tumor (PMID 26022396)
- the compound results in increased positive regulation of intracellular estrogen receptor signaling pathway, in Osteoblasts, Cell Line, Tumor (PMID 26022396)
- the compound results in increased positive regulation of transcription from RNA polymerase II promoter in response to oxidative stress, in Osteoblasts, Cell Line, Tumor (PMID 26022396)
- the compound results in decreased progesterone receptor signaling pathway, in Osteoblasts, Cell Line, Tumor (PMID 26022396)
- [the compound results in decreased progesterone receptor signaling pathway] which results in decreased susceptibility to 16 alpha-ethyl-21-hydroxy-19-nor-4-pregnene-3,20-dione, in Osteoblasts, Cell Line, Tumor (PMID 26022396)

Compound: Soil Pollutants (MeSH D012989)
